alpha-nootkatol (cpd38152) in ModelSEED biochemistry

formula C15H24O, charge 0; SMILES C=C(C)[C@@H]1CCC2=C[C@H](O)C[C@@H](C)[C@]2(C)C1; InChIKey GFNWRKNVTHDNPV-GBOPCIDUSA-N

Synonyms: (2R,4R,4aS,6R)-4,4a-dimethyl-6-(prop-1-en-2-yl)-2,3,4,4a,5,6,7,8-octahydronaphthalen-2-ol; 2-epinootkatol; 2beta-hydroxyvalencene; 4alpha,4aalpha-dimethyl-6beta-(1-methylethenyl)-2,3,4,4a,5,6,7,8-octahydronaphthalene-2beta-ol; cis-nootkatol

ChEBI 142043

Formed in:
- O2 + (+)-Valencene + reduced [NADPH--hemoprotein reductase] <=> H2O + H+ + alpha-nootkatol + oxidized [NADPH--hemoprotein reductase] (rxn54335)
Consumed in:
- O2 + alpha-nootkatol + reduced [NADPH--hemoprotein reductase] <=> 2 H2O + H+ + Nootkatone + oxidized [NADPH--hemoprotein reductase] (rxn54336)